Pathway figure: Structural and functional features of lipid rafts
Paper: Regulatory Mechanisms of Lipid Rafts in Remodeling the Tumor Immune Microenvironment of Colorectal Cancer and Targeted Therapeutic Strategies. Zhihong Cheng, et al. Biomolecules. 2025 Dec;15(12). PMC12730349, F1

Caption: Structural and functional features of lipid rafts. Figure legend: Lipid rafts are highly ordered membrane microdomains enriched in cholesterol and sphingolipids and can be categorized into planar and caveolar rafts based on their structural characteristics. The illustration depicts lipid rafts as functional catalytic platforms that selectively enrich diverse membrane proteins, including GPI-anchored proteins, CAV, flotillin, Src family kinases, and immune receptors, such as PD-L1 and the TCR. Notably, palmitoylation of PD-L1 at Cys272 facilitates its localization within raft domains. Under external stimulation, lipid rafts undergo dynamic reorganization—for example, Fas translocates into raft regions upon ligand engagement, promoting the assembly of the DISC and subsequent formation of the CASMER platform, ultimately driving apoptotic signaling. The schematic also highlights the role of caveolar rafts in receptor endocytosis and vesicular trafficking. Overall, the figure emphasizes that lipid rafts regulate membrane protein enrichment and spatial organization to compartmentalize signaling pathways, thereby orchestrating processes such as vesicle transport, immune responses, and cell death regulation
